Caption: Metabolism of methionine. Ensifer aridi predicted encoding genes (PEGs) involved in the metabolism of methionine are shown in the metabolic pathway. The presence of putative SahR, ThuR, and IolR binding sites upstream of genes (shown in the right boxes) are indicated, respectively, by “*”, “#”, and “$” on the left of genes when identified, and the position of conserved residues are bolded and colored accordingly in boxes. The salt response refers to fold change previously found by RNAseq []. Positive fold changes indicating upregulation (green) and negative ones showing repression (red) in salt containing medium are bolded when above 2.
Paper: Analysis of Ensifer aridi Mutants Affecting Regulation of Methionine, Trehalose, and Inositol Metabolisms Suggests a Role in Stress Adaptation and Symbiosis Development. Meryem Belfquih, et al. Microorganisms. 2022 Feb;10(2):298. PMC8877191, F2
Pathway figure: Analysis of Ensifer aridi Mutants Affecting Regulation of Methionine, Trehalose, and Inositol Metabolisms Suggests a Role in Stress Adaptation and Symbiosis Development
